lipid IVA biosynthesis (Vibrio cholerae serogroup O1 El Tor) (MetaCyc pathway; reactions matched in BKMS-react)

1. (3R)-3-hydroxytetradecanoyl-[acp] + UDP-3-O-[(3R)-3-hydroxydodecanoyl]-alpha-D-glucosamine = UDP-2-N-[(3R)-3-hydroxytetradecanoyl]-3-O-[(3R)-3-hydroxydodecanoyl]-alpha-D-glucosamine + soluble [acyl-carrier protein] + H+
   enzyme: UDP-3-O-(3-hydroxyacyl)glucosamine N-acyltransferase (EC 2.3.1.191) [Escherichia coli K-12 lpxD; Arabidopsis thaliana LPXD1]
   note: natural substrates, generic, protein
   ids: MetaCyc RXN-23221
2. UDP-N-acetyl-alpha-D-glucosamine + (3R)-3-hydroxydodecanoyl-[acp] = UDP-3-O-[(3R)-3-hydroxydodecanoyl]-N-acetyl-alpha-D-glucosamine + soluble [acyl-carrier protein]
   enzyme: acyl-[acyl-carrier-protein]-UDP-N-acetylglucosamine O-acyltransferase (EC 2.3.1.129) [Escherichia coli K-12 lpxA; Arabidopsis thaliana LPXA]
   note: natural substrates, generic, protein
   ids: MetaCyc RXN-23223
3. UDP-2-N-[(3R)-3-hydroxytetradecanoyl]-3-O-[(3R)-3-hydroxydodecanoyl]-alpha-D-glucosamine + lipid X (Vibrio cholerae serogroup O1 El Tor) = lipid A disaccharide (Vibrio cholerae serogroup O1 El Tor) + UDP + H+
   enzyme: lipid-A-disaccharide synthase (EC 2.4.1.182) [Escherichia coli K-12 lpxB; Arabidopsis thaliana LPXB]
   note: natural substrates
   ids: MetaCyc RXN-23219
4. UDP-2-N-[(3R)-3-hydroxytetradecanoyl]-3-O-[(3R)-3-hydroxydodecanoyl]-alpha-D-glucosamine + H2O = lipid X (Vibrio cholerae serogroup O1 El Tor) + UMP + H+
   enzyme: UDP-2,3-diacylglucosamine diphosphatase (EC 3.6.1.54) [Escherichia coli K-12 lpxH]
   note: natural substrates
   ids: MetaCyc RXN-23220
5. UDP-3-O-[(3R)-3-hydroxydodecanoyl]-N-acetyl-alpha-D-glucosamine + H2O = UDP-3-O-[(3R)-3-hydroxydodecanoyl]-alpha-D-glucosamine + acetate
   enzyme: UDP-3-O-acyl-N-acetylglucosamine deacetylase (EC 3.5.1.108) [Escherichia coli K-12 lpxC; Arabidopsis thaliana LPXC1, LPXC2, LPXC3, LPXC4, LPXC5]
   note: natural substrates
   ids: MetaCyc RXN-23222
6. lipid A disaccharide (Vibrio cholerae serogroup O1 El Tor) + ATP = lipid IVA (Vibrio cholerae serogroup O1 El Tor) + ADP + H+
   enzyme: tetraacyldisaccharide 4'-kinase (EC 2.7.1.130) [Escherichia coli K-12 lpxK; Arabidopsis thaliana LPXK]
   note: natural substrates
   ids: MetaCyc RXN2G6Z-1
Gene names in square brackets are Swiss-Prot proteins with that EC number.